# PTPRK
Organism: Homo sapiens
Source: Phosphatome, subfamily

Members (4):
PTPRK, PTPRM, PTPRT, PTPRU